# HrcA regulon

Organism: Bifidobacterium dentium Bd1
Source: RegPrecise 3
Regulator type: Transcription factor
Regulation mode: repressor
Size: 4 genes in 3 operons
Method: comparative genomics reconstruction; positions are relative to the first gene's start codon

Regulated operons:
Operon groL
  Sites: TTGGCACTCGAGGCCCGAGAGTGCTAA at -140 (score 7.2); TTAGCACTCGAGGAGTGAGAGTGATAA at -104 (score 7.2)
  groL (BDP_0772): Heat shock protein 60 family chaperone GroEL
Operon hrcA-dnaJ
  Site: TTAGCACTCCTCGGCCGGGAGTGCTAA at -138 (score 6.9)
  hrcA (BDP_1146): Heat-inducible transcription repressor HrcA
  dnaJ (BDP_1147): Chaperone protein DnaJ
Operon groS
  Site: TTAGCACTCGAGTTGGCAGAGTGCTAA at -147 (score 7.4)
  groS (BDP_0405): Heat shock protein 60 family co-chaperone GroES

Biological process: Heat shock response
Effector: Heat shock
Regulator family: HrcA
Regulator locus tag: BDP_1146
Regulog: HrcA - Bifidobacteriaceae
